A drug

Properties
Formula: C28H38N2O7S
Exact mass: 546.2400
Mol weight: 546.68

Efficacy
Lipid-lowering agent, Bile acid transporter (ASBT/IBAT) inhibitor

Targets
SLC10A2 (ASBT, IBAT)

Pathways of the targets
Bile secretion (hsa04976)

This drug is Linerixibat (JAN/USAN).
KEGG drug D11539

Classification
Anatomical Therapeutic Chemical (ATC) classification > A ALIMENTARY TRACT AND METABOLISM > A05 BILE AND LIVER THERAPY > A05A BILE THERAPY > A05AX Other drugs for bile therapy > A05AX08 Linerixibat
Target-based classification of drugs > Transporters > Solute carrier family > SLC10 > SLC10A2 (ASBT, IBAT)

Comment
Treatment of liver disease associated with cholestasis
ATC code: A05AX08

Cross-references
CAS: 1345982-69-5
PubChem: 384585515
